Organism: Homo sapiens
Assembly: Heterodimer

Components:
IL12B processed chain (Interleukin-12 subunit beta, UniProt P29460-PRO_0000010930), 1 copy
IL23A processed chain (Interleukin-23 subunit alpha, UniProt Q9NPF7-PRO_0000259488), 1 copy

Disease: Psoriasis [EFO:0000676]: a common genetically determined, chronic, inflammatory skin disease characterized by rounded erythematous, dry, scaling patches. The lesions have a predilection for nails, scalp, genitalia, extensor surfaces, and the lumbosacral region. Accelerated epidermopoiesis is considered to be the fundamental pathologic feature in psoriasis.; Rheumatoid arthritis [EFO:0000685]: a rheumatologic autoimmune disease characterized especially by pain, stiffness, inflammation, swelling, and sometimes destruction of joints. Usually chronic, primarily of the joints, marked by inflammatory changes in the synovial membranes and articular structures, widespread fibrinoid degeneration of the collagen fibers in mesenchymal tissues, and by atrophy and rarefaction of bony structures.; Mendelian susceptibility to mycobacterial diseases due to complete IL12B deficiency (MSMD) [MONDO:0013954]: an autosomal recessive disorder due to complete interleukin-12 subunit beta (IL12B) deficiency is a genetic variant of MSMD characterized by mild bacillus Calmette-Guerin (BCG) infections and recurrent Salmonella infections. Presents in early childhood. BCG is the most common infection encountered, usually after receiving the vaccination. Non-typhoidal Salmonella infections are also seen in half of all cases. Other infections have been reported, including chronic mucocutaneous candidiasis (CMC), nocardiosis, and klebsiellosis. Incomplete clinical penetrance observed in this immunodeficiency.; Crohn's disease [EFO:0000384]: a chronic transmural inflammation that may involve any part of the digestive tract from mouth to anus, mostly found in the ileum, the cecum, and the colon. In Crohn disease, the inflammation, extending through the intestinal wall from the mucosa to the serosa, is characteristically asymmetric and segmental. Epithelioid granulomas may be seen in some patients.; Spondyloarthropathy [EFO:0000706]: a heterogeneous group of arthritic diseases sharing clinical and radiologic features. They are associated with the HLA-B27 antigen and some with a triggering infection. Most involve the axial joints in the spine, particularly the sacroiliac joint, but can also involve asymmetric peripheral joints. Subsets include ankylosing spondylitis; reactive arthritis; psoratic arthritis; and others.; Systemic lupus erythematosus [MONDO:0007915]: a chronic, relapsing, inflammatory, and often febrile multisystemic disorder of connective tissue, characterized principally by involvement of the skin, joints, kidneys, and serosal membranes. It is of unknown etiology, but is thought to represent a failure of the regulatory mechanisms of the autoimmune system. The disease is marked by a wide range of system dysfunctions, an elevated erythrocyte sedimentation rate, and the formation of LE cells in the blood or bone marrow.; Multiple sclerosis [MONDO:0005301]: an autoimmune disorder mainly affecting young adults and characterized by destruction of myelin in the central nervous system. Pathologic findings include multiple sharply demarcated areas of demyelination throughout the white matter of the central nervous system. Clinical manifestations include visual loss, extra-ocular movement disorders, paresthesias, loss of sensation, weakness, dysarthria, spasticity, ataxia, and bladder dysfunction. The usual pattern is one of recurrent attacks followed by partial recovery but acute fulminating and chronic progressive forms also occur.
Reactome: R-HSA-447217
PDB structures: 3d87, 3duh, 5mj4, 3qwr
ChEMBL targets: CHEMBL2364154
Evidence: physical interaction evidence used in manual assertion (ECO:0000353); intact:EBI-9633865
References: PMID 25516297, PMID 19088061, PMID 12023369, PMID 12417590, PMID 16482511, PMID 11114383, PMID 18680750

Complex: Interleukin-23 complex
Complex Portal accession: CPX-3290
Also called: IL-23 complex; p19p40 complex; IL23 complex; p19-p40 complex

Cytokine complex that activates and stimulates proliferation of a wide range of lymphocytes, in particular memory T cells and Th17 cells, upon binding to its receptor subunits IL12RB1 (P42701) and IL23R (Q5VWK5). Formation of the ligand-receptor complex (CPX-383) and tyrosine phosphorylation of the IL23R subunit initiates the JAK-STAT signaling cascade which ultimately activates transcription of interferon-gamma or Interleukin-17. Produced by antigen-presenting cells in response to Interleukin-18. Associated with the pathogenesis of autoimmune inflammations, including rheumatoid and Lyme arthritis, multiple sclerosis, psoriasis, and inflammatory bowel disease as well as mycobacterial diseases of varying severity, primarily bacillus Calmette-Guerin and Salmonella infections.

Gene Ontology: immune response (GO:0006955); positive regulation of interferon-gamma production (GO:0032729); positive regulation of T cell proliferation (GO:0042102); interleukin-23 complex (GO:0070743); cytokine activity (GO:0005125); positive regulation of NK T cell proliferation (GO:0051142); interleukin-23 receptor binding (GO:0045519); extracellular space (GO:0005615); positive regulation of interleukin-17 production (GO:0032740); positive regulation of T-helper 17 type immune response (GO:2000318); positive regulation of JAK-STAT cascade (GO:0046427)